Category: T cells
Organism: Homo sapiens
Source: Vesiclepedia, tissue

Members (2177):
- 2, A2M, A2ML1, AARD, AARS1, ABCC1, ABCC10, ABCC12, ABCE1, ABCF1, ABCF2, ABCF3, ABCG2, ABHD10, ABHD8, ABI1, ABI3, ABTB3, ACAA1, ACAA2, ACADM, ACAP1, ACAT1, ACAT2, ACE, ACLY, ACO1, ACO2, ACOT7, ACP2, ACSL3, ACSL4, ACTA1, ACTA2, ACTB, ACTBL2, ACTC1, ACTG1, ACTG2, ACTL7B, ACTN1, ACTN4, ACTR1A, ACTR2, ACTR3, ACTR3B, ACTR3C, ACVR2B, ADA, ADAM10
- ADAMTS12, ADAMTS16, ADCY2, ADCY4, ADCY9, ADGRB1, ADGRB2, ADGRE5, ADGRL2, ADH5, AFDN, AFF4, AFP, AGBL1, AHCY, AHCYL1, AHI1, AHNAK, AHR, AHSA1, AHSG, AIFM1, AIMP2, AKAP4, AKAP8, AKAP9, AKR1A1, AKR1B1, ALB, ALDH18A1, ALDH4A1, ALDH9A1, ALDOA, ALDOC, ALKBH5, ALMS1, ALOX5, ALYREF, AMY1A, AMY1B, AMY1C, ANGPTL2, ANKRD1, ANKRD13B, ANKRD16, ANKRD20A1, ANKRD31, ANKRD35, ANKRD36, ANKRD50
- ANKRD52, ANO6, ANO9, ANP32A, ANPEP, ANTXR2, ANXA1, ANXA11, ANXA2, ANXA3, ANXA4, ANXA5, ANXA6, ANXA7, AP1B1, AP1M1, AP1S1, AP2A1, AP2B1, AP2S1, APBB3, APC, APEH, APOA1, APOB, APOD, APOE, APPBP2, APRT, ARC, ARF1, ARF4, ARF5, ARF6, ARFGEF3, ARFIP1, ARG1, ARHGAP24, ARHGAP25, ARHGAP30, ARHGDIA, ARHGDIB, ARHGEF1, ARHGEF2, ARHGEF39, ARHGEF40, ARID4A, ARL8A, ARMC5, ARPC1B
- ARPC2, ARPC3, ARPC4, ARPC5, ARRB2, ARRDC1, ASH1L, ASPDH, ASPRV1, ASS1, ASTN1, ASXL1, ATAD3A, ATG13, ATIC, ATL3, ATP11C, ATP12A, ATP1A1, ATP1A3, ATP1B3, ATP2A1, ATP2B1, ATP2B4, ATP4B, ATP5F1A, ATP5F1B, ATP5F1C, ATP5F1D, ATP5MF, ATP5MG, ATP5MK, ATP5PB, ATP5PD, ATP5PF, ATP5PO, ATP6V0C, ATP6V0D1, ATP6V1A, ATP6V1B2, ATP6V1E1, ATP6V1H, ATP9B, ATR, ATXN10, ATXN2, AURKA, AURKC, AVIL, AZGP1
- B2M, B3GLCT, BAG2, BAHCC1, BANF1, BASP1, BAX, BAZ1A, BCAP31, BCL6, BCL9, BDH2, BDP1, BECN1, BLMH, BLVRB, BMX, BNIPL, BOD1L1, BOK, BOLA3, BPIFA1, BPIFB1, BPIFB2, BRCA2, BRD3, BRF1, BROX, BRSK1, BRWD1, BSG, BST2, BTBD8, BTF3, C15orf39, C16orf54, C17orf50, C18orf63, C19orf44, C1QBP, C1S, C20orf96, C3, C4A, C4B, C5, C5AR1, C6orf118, C9, CAB39
- CAB39L, CACHD1, CACNA1D, CACNA2D3, CACNB1, CACYBP, CAD, CADPS, CALM1, CALM2, CALM3, CALML3, CALML5, CALR, CAND1, CANX, CAP1, CAP2, CAPG, CAPN1, CAPN3, CAPRIN1, CAPZA1, CAPZA2, CAPZB, CARS1, CASK, CASKIN1, CASP14, CAT, CBLB, CBR1, CBX8, CCBE1, CCDC110, CCDC122, CCDC14, CCDC170, CCDC18, CCDC47, CCDC65, CCDC66, CCDC88C, CCL2, CCL5, CCM2, CCNB1, CCNB3, CCPG1, CCR1
- CCR7, CCT2, CCT3, CCT4, CCT5, CCT6A, CCT7, CCT8, CD101, CD109, CD19, CD1C, CD2, CD22, CD226, CD247, CD28, CD37, CD38, CD3D, CD3E, CD3G, CD4, CD40, CD40LG, CD44, CD47, CD48, CD5, CD53, CD58, CD59, CD6, CD63, CD70, CD74, CD80, CD81, CD82, CD8A, CD9, CD99, CDADC1, CDC25C, CDC26, CDC37, CDC42, CDC42BPA, CDC42SE2, CDH16
- CDH20, CDK1, CDK13, CDK6, CDS1, CDSN, CDV3, CELSR1, CENPE, CENPF, CEP152, CEP55, CER1, CERCAM, CFAP161, CFAP251, CFAP53, CFAP61, CFAP91, CFL1, CFTR, CGNL1, CHAT, CHD3, CHD9, CHM, CHMP2A, CHMP6, CIB1, CIT, CLCA1, CLCA2, CLCN5, CLDN23, CLDND1, CLIC1, CLIC2, CLIC3, CLIC4, CLIC5, CLIP2, CLPP, CLTA, CLTC, CLTRN, CMAS, CMPK1, CMTM6, CMYA5, CNDP2
- CNN2, CNNM4, CNOT1, CNP, CNTNAP5, COG1, COG3, COL24A1, COL27A1, COL5A2, COL6A3, COLGALT2, COPA, COPB1, COPB2, COPG1, CORO1A, CORO1C, CORO7, COTL1, COX4I1, COX5A, CPA4, CPLANE1, CPN1, CPNE1, CPNE2, CPNE3, CPPED1, CPS1, CRB1, CRMP1, CRY1, CS, CSE1L, CSK, CSNK2A1, CSNK2A2, CSNK2A3, CSNK2B, CST1, CSTA, CSTB, CSTF3, CTBP1, CTC1, CTNNA3, CTNNB1, CTPS1, CTSB
- CTSD, CTSH, CTTNBP2, CWC22, CXCL2, CXCL8, CXCR4, CYB5R3, CYB5RL, CYBA, CYBB, CYCS, CYFIP1, CYFIP2, CYP27A1, CYP2R1, CYP46A1, CYRIA, CYRIB, CYTH1, D2HGDH, DAAM2, DARS1, DBN1, DBNL, DCBLD1, DCD, DCTN1, DCTN2, DDAH2, DDB1, DDOST, DDX1, DDX17, DDX19B, DDX20, DDX21, DDX39B, DDX3X, DDX5, DDX53, DDX6, DDX60, DEF6, DENND2D, DES, DEUP1, DGKI, DGKZ, DGLUCY
- DHCR7, DHPS, DHX15, DHX29, DHX57, DHX58, DHX9, DIAPH1, DIP2A, DIP2B, DLD, DLG1, DLG4, DMBT1, DNAH12, DNAH5, DNAH9, DNAI7, DNAJA1, DNAJA2, DNAJB1, DNAJC14, DNAJC6, DNM2, DNMT1, DOCK10, DOCK11, DOCK2, DOCK4, DOCK7, DOCK8, DOCK9, DOK2, DOK7, DOP1B, DPP10, DPP4, DPPA4, DPY19L2, DPY19L4, DPYSL2, DPYSL5, DRG1, DRG2, DSC1, DSC3, DSG1, DSP, DSTN, DUOX1
- DUSP8, DUT, DYNC1H1, DYNC2H1, DYNLL2, ECH1, ECHS1, ECT2, EDEM1, EDEM3, EEF1A1, EEF1A1P5, EEF1A2, EEF1AKMT1, EEF1B2, EEF1D, EEF1E1, EEF1G, EEF2, EFHC1, EFHD2, EFNA4, EFR3A, EFTUD2, EHD1, EHD2, EHD3, EHD4, EIF2S1, EIF2S2, EIF2S3, EIF3A, EIF3B, EIF3C, EIF3CL, EIF3E, EIF3F, EIF3H, EIF3I, EIF3L, EIF3M, EIF4A1, EIF4A3, EIF4B, EIF4G1, EIF4G2, EIF4G3, EIF5, EIF5A, EIF5AL1
- EIF5B, ELAVL1, ELL, ELMO1, ELP3, EMB, EML5, EMP3, ENO1, ENO2, ENTPD1, ENTREP3, EPB41, EPB41L2, EPHB2, EPHX2, EPM2AIP1, EPRS1, ERBIN, ERGIC1, ERO1A, ERP29, ERP44, ESD, ESPL1, ESYT1, ESYT2, ETFA, ETFB, EVL, EVX2, EXOC2, EXOC4, EXOC8, EXOSC10, EYA3, EZR, F11R, F13A1, F2, F5, FAAP20, FABP5, FAM13A, FAM193A, FAM3C, FARSA, FAS, FASLG, FASN
- FAT1, FBF1, FBP1, FBXO21, FBXO3, FBXW10B, FBXW7, FCER1G, FDFT1, FDPS, FEN1, FERMT3, FEV, FFAR2, FGD6, FGL1, FGL2, FGR, FH, FHOD3, FICD, FIG4, FKBP15, FKBP4, FLG, FLG2, FLNA, FLNB, FLOT1, FLOT2, FMNL1, FMR1, FN1, FN3KRP, FNBP1, FNDC1, FOXD4L1, FOXN4, FOXO4, FOXS1, FRZB, FSIP1, FTH1, FTL, FUS, FXR1, FYN, FZD10, FZD7, G3BP1
- G6PD, GABRG1, GANAB, GAPDH, GAPDHS, GAR1, GARS1, GART, GAS2, GAS7, GATD3, GATM, GBE1, GBF1, GBP1, GBP2, GBP5, GC, GCN1, GDI1, GDI2, GEMIN4, GFM2, GFPT1, GGCT, GGH, GGT1, GHR, GIGYF1, GIMAP5, GIMAP7, GIPC1, GLIPR2, GLIS2, GLMN, GLO1, GLRX3, GLS, GLUD1, GMFG, GNA11, GNA12, GNA13, GNA15, GNAI1, GNAI2, GNAI3, GNAL, GNAQ, GNAS
- GNB1, GNB2, GNG10, GNG2, GNG5, GNL3L, GNLY, GNPDA1, GNRH2, GOLGA1, GOLGA4, GOLGA5, GOLGA7, GOT2, GP1BA, GPANK1, GPI, GPNMB, GPR158, GPR171, GPR179, GPX1, GREB1L, GRIK5, GRIN1, GRK2, GRN, GRPEL1, GRSF1, GSDMA, GSG1L, GSN, GSPT1, GSTM3, GSTO1, GSTP1, GUCY2D, GYPC, GYS1, GZMA, GZMB, H1-1, H1-10, H1-2, H1-3, H1-4, H1-5, H2AC1, H2AC12, H2AC14
- H2AC15, H2AC21, H2AC25, H2AC4, H2AC6, H2AC7, H2AJ, H2AX, H2AZ1, H2AZ2, H2BC1, H2BC11, H2BC12, H2BC14, H2BC15, H2BC17, H2BC18, H2BC21, H2BC3, H2BC5, H2BC7, H2BC9, H3-4, H3C11, H3C15, H4C4, HADH, HADHA, HADHB, HAL, HAT1, HAVCR2, HBA2, HBB, HCLS1, HDHD5, HEATR4, HECTD1, HERC1, HEXA, HIBADH, HID1, HIVEP2, HK1, HK2, HLA-A, HLA-B, HLA-C, HLA-DPA1, HLA-DPB1
- HLA-DQA1, HLA-DQA2, HLA-DQB2, HLA-DRA, HLA-DRB1, HLA-DRB3, HLA-DRB5, HLA-E, HLA-G, HMGA1, HMGCS1, HMGN1, HMGN2, HNRNPA0, HNRNPA1, HNRNPA1L2, HNRNPA2B1, HNRNPA3, HNRNPAB, HNRNPC, HNRNPCL1, HNRNPD, HNRNPF, HNRNPH1, HNRNPH3, HNRNPK, HNRNPL, HNRNPM, HNRNPR, HNRNPU, HOXA4, HP, HP1BP3, HPR, HPRT1, HPX, HRAS, HRNR, HS6ST1, HSD17B10, HSD17B4, HSFX2, HSH2D, HSP90AA1, HSP90AA2P, HSP90AB1, HSP90B1, HSPA14, HSPA1L, HSPA2
- HSPA4, HSPA4L, HSPA5, HSPA8, HSPA9, HSPD1, HSPE1, HSPG2, HSPH1, HTATSF1, HUWE1, HYCC1, HYDIN, HYOU1, IARS1, IBTK, ICA1L, ICAM1, ICAM2, ICAM3, ICOS, IDH2, IDH3A, IDH3B, IDI1, IFI16, IFITM1, IFITM2, IFNL2, IFT81, IGF2BP1, IGF2BP3, IGF2R, IGFLR1, IGSF1, IGSF8, IKBKB, IL15, IL16, IL18R1, IL1A, IL2RG, IL32, IL37, ILF2, ILF3, IMMT, IMPDH1, IMPDH2, INA
- INPP5D, INPPL1, INTU, IPO11, IPO4, IPO5, IPPK, IQCA1, IQCG, IQCN, IQGAP1, IQGAP2, IQSEC1, IST1, ITGA1, ITGA10, ITGA4, ITGA5, ITGA9, ITGAL, ITGAM, ITGAX, ITGB1, ITGB2, ITGB7, ITK, ITM2A, ITPKA, ITPRID2, ITSN2, IVL, JAK1, JAK3, JAKMIP1, JAM3, JCHAIN, JUP, KANK1, KARS1, KATNAL2, KCNAB2, KCNH5, KCNIP1, KCNMB3, KCNN4, KCNRG, KCNS1, KDM2B, KDM4C, KIAA1671
- KIF14, KIF23, KIF27, KIF3C, KIF4B, KIF5B, KLC4, KLF10, KLHDC8B, KLK11, KMT2B, KMT2D, KPNA2, KPNA4, KPNB1, KRAS, KRIT1, KRT1, KRT10, KRT13, KRT14, KRT16, KRT17, KRT2, KRT5, KRT6A, KRT9, LACRT, LAMA2, LAMB4, LAMP1, LAMP2, LAMTOR1, LAP3, LAPTM5, LARS1, LARS2, LASP1, LAT, LCA5, LCK, LCP1, LCP2, LDHA, LDHAL6A, LDHB, LDLR, LETM1, LGALS1, LGALS3
- LGALS3BP, LGALS7B, LIFR, LILRB3, LIMA1, LIME1, LIN7C, LINC02915, LMAN1, LMNA, LMNB1, LMX1A, LNPEP, LONP1, LOXHD1, LPAR4, LRCH4, LRFN2, LRGUK, LRP2BP, LRPPRC, LRRC1, LRRC47, LRRC57, LRRFIP1, LSP1, LSR, LSS, LTA4H, LTF, LTK, LUC7L2, LUM, LY6G5B, LY75, LYN, LYPD6B, LYRM7, LYZ, MACROH2A1, MACROH2A2, MAGEA4, MAGEB2, MAN2A2, MANF, MAP1B, MAP1S, MAP4K4, MAP7D2, MAPK1
- MAPK14, MAPKBP1, MAPRE1, MARCKS, MARCKSL1, MARS1, MASP2, MAST4, MASTL, MATR3, MC1R, MCM10, MCM2, MCM3, MCM4, MCM5, MCM6, MCM7, MCTS1, MDC1, MDH1, MDH2, ME2, MEGF8, METAP1, MFF, MFGE8, MFSD8, MGA, MICA, MICB, MICU1, MIF, MINK1, MITD1, MKI67, MKNK1, MLEC, MLKL, MMEL1, MMP10, MOB1A, MOB1B, MOB3A, MPDZ, MPHOSPH6, MPO, MPP1, MPP7, MRPL12
- MRPL41, MRPS18B, MRPS28, MS4A1, MSN, MT-CO2, MT1E, MTDH, MTERF1, MTHFD1, MTHFD1L, MTHFD2, MTHFR, MTM1, MTMR1, MTMR14, MTR, MUC17, MUC5B, MUCL1, MVB12A, MVB12B, MVK, MVP, MX1, MYADM, MYH10, MYH11, MYH13, MYH14, MYH9, MYL12A, MYL12B, MYL6, MYL6B, MYLK4, MYO16, MYO18A, MYO18B, MYO1B, MYO1C, MYO1D, MYO1E, MYO1G, MYO3B, MYO7A, MYOC, MYOF, MYOM2, MZB1
- NAA15, NAA20, NACA, NAGK, NAMPT, NAP1L1, NAP1L2, NAP1L4, NAPA, NAPG, NARS1, NASP, NAT10, NAV2, NCAPD2, NCAPD3, NCEH1, NCK2, NCKAP1L, NCL, NCSTN, NDFIP2, NDRG3, NDUFS4, NEB, NELFB, NFKB1, NGF, NHERF1, NIBAN1, NIBAN2, NIN, NIPA2, NIPBL, NKAPL, NKX2-1, NLGN4X, NLGN4Y, NLN, NLRP11, NLRX1, NME1, NME2, NME7, NMT1, NNT, NOA1, NOL4L, NOP2, NOP56
- NPEPPS, NPM1, NPTN, NPY1R, NR2C2, NRAS, NSDHL, NSF, NSFL1C, NT5C, NT5DC3, NTAQ1, NTPCR, NUCB1, NUCKS1, NUDC, NUDT5, NUP133, NUP210L, NUP93, NUSAP1, NUTM2A, NVL, NWD2, OAS2, OCLN, ODAD4, OLA1, OPRM1, OR2C3, OR2G6, OR5H2, ORM1, ORM2, OSBPL5, OSBPL8, OSTF1, OTOL1, OVCH1, OXCT1, OXSR1, P2RX2, P2RX7, P4HB, PA2G4, PABPC1, PABPC3, PABPC4, PACSIN2, PAFAH1B2
- PAFAH1B3, PAG1, PAICS, PAK2, PALS2, PARD6B, PARK7, PARP1, PBLD, PBRM1, PC, PCBP1, PCBP2, PCDH17, PCDHGC5, PCF11, PCNA, PCNT, PCYT1B, PDAP1, PDCD10, PDCD11, PDCD6, PDCD6IP, PDE4B, PDE6C, PDE8B, PDGFRB, PDIA3, PDIA4, PDIA6, PDYN, PDZD2, PDZD7, PEBP1, PECAM1, PEF1, PELI1, PEX1, PEX14, PFAS, PFDN2, PFDN5, PFKFB4, PFKL, PFKP, PFN1, PGAM1, PGAP1, PGD
- PGK1, PHB1, PHB2, PHEX, PHF20, PHF3, PHF7, PHGDH, PHLDA1, PHLPP1, PHRF1, PICALM, PIGA, PIP, PIP4K2A, PIP5K1C, PITPNM3, PKDREJ, PKM, PKN1, PLA2G7, PLCD1, PLCG1, PLEC, PLEK, PLEKHA1, PLEKHA4, PLEKHO1, PLP2, PLS1, PLSCR1, PLSCR3, PLXNA2, PLXNB2, PLXNC1, PM20D1, PMPCA, PMPCB, PNISR, PNP, PNPT1, POM121, POMT2, PON1, PON3, POP4, PPA1, PPA2, PPFIA3, PPIA
- PPIAL4C, PPIAL4G, PPIB, PPP1CA, PPP1CB, PPP1R16B, PPP1R18, PPP1R7, PPP2CA, PPP2CB, PPP2R1A, PPP2R2A, PPP2R2B, PPP2R5E, PPP3R1, PPP5C, PRC1, PRDX1, PRDX2, PRDX3, PRDX5, PRDX6, PREP, PRF1, PRH2, PRICKLE4, PRIM1, PRKAA1, PRKACA, PRKACB, PRKAR1A, PRKAR2A, PRKCA, PRKCSH, PRKDC, PRKRIP1, PRMT5, PROCA1, PROM1, PRPF8, PRPS1, PRPS1L1, PRPS2, PRPSAP1, PRR4, PRSS57, PSAP, PSAT1, PSD4, PSG4
- PSMA1, PSMA2, PSMA3, PSMA4, PSMA5, PSMA6, PSMA7, PSMA8, PSMB1, PSMB2, PSMB3, PSMB4, PSMB5, PSMB6, PSMB7, PSMB9, PSMC1, PSMC2, PSMC3, PSMC4, PSMC5, PSMC6, PSMD1, PSMD11, PSMD12, PSMD13, PSMD14, PSMD2, PSMD3, PSMD5, PSMD6, PSMD7, PSMD8, PSME1, PSME2, PTBP1, PTCH2, PTEN, PTGES3, PTGS2, PTK2, PTMA, PTPN21, PTPN6, PTPRA, PTPRC, PTPRCAP, PTPRF, PTPRJ, PTTG1
- PUM1, PXDN, PYCR2, QARS1, R3HDM1, RAB10, RAB11A, RAB11B, RAB11FIP1, RAB14, RAB18, RAB1A, RAB1B, RAB21, RAB25, RAB27A, RAB2A, RAB31, RAB35, RAB3D, RAB5A, RAB5B, RAB5C, RAB7A, RAB8A, RAB8B, RAC1, RAC2, RACGAP1, RACK1, RAD18, RAD23A, RAD51AP2, RALA, RALB, RALGAPA1, RALY, RAN, RANBP1, RANBP2, RANBP3, RAP1A, RAP1B, RAP1GDS1, RAP2A, RAP2B, RAP2C, RARS1, RASA2, RASA3
- RASAL3, RASGRF1, RASGRP2, RASL10A, RASL12, RBM12, RBM15B, RBM17, RBM20, RBM26, RBM34, RBM39, RBM6, RBMX, RCC2, RCSD1, RDX, RERE, REXO1, RFC4, RFFL, RFTN1, RGS6, RHOA, RHOB, RHOF, RHOG, RIPOR2, RNF135, RNF149, RNF213, RNF25, RNH1, RNPEP, RNPS1, ROBO1, ROBO2, RP2, RPA1, RPA2, RPL10, RPL10A, RPL10L, RPL11, RPL12, RPL13, RPL13A, RPL14, RPL15, RPL17
- RPL18, RPL18A, RPL19, RPL21, RPL22, RPL23, RPL23A, RPL24, RPL26, RPL26L1, RPL27, RPL27A, RPL28, RPL29, RPL3, RPL30, RPL31, RPL32, RPL34, RPL35A, RPL36, RPL38, RPL4, RPL5, RPL6, RPL7, RPL7A, RPL8, RPL9P8, RPLP0, RPLP0P6, RPLP1, RPLP2, RPN1, RPN2, RPS10, RPS11, RPS12, RPS13, RPS14, RPS15, RPS15A, RPS16, RPS17, RPS18, RPS19, RPS2, RPS20, RPS23, RPS24
- RPS25, RPS26, RPS27, RPS27A, RPS27L, RPS28, RPS3, RPS3A, RPS4X, RPS4Y1, RPS5, RPS6, RPS6KA1, RPS6KB1, RPS7, RPS8, RPS9, RPSA, RPSA2, RRAS, RRAS2, RRM1, RRP7A, RSBN1L, RSF1, RSL1D1, RSPRY1, RSRC2, RSU1, RTN4, RTRAF, RTTN, RUVBL1, RUVBL2, RWDD2B, RYR1, RYR2, S100A11, S100A14, S100A4, S100A6, S100A7, S100A7A, S100A8, S100A9, S1PR4, SACM1L, SAP30L, SAR1A, SARS1
- SASH3, SBK2, SBSN, SCAMP3, SCGB2A1, SCRIB, SDCBP, SDHA, SDHB, SDK2, SEC14L2, SEC22B, SEC23A, SECISBP2, SELPLG, SEMA3A, SEMA3G, SEMG1, SEPTIN1, SEPTIN2, SEPTIN6, SEPTIN7, SEPTIN9, SERBP1, SERINC5, SERPINA7, SERPINA9, SERPINB1, SERPINB2, SERPINB3, SERPINB4, SERPINB8, SERPINB9, SERPINC1, SERPINF2, SET, SETD2, SF3B1, SF3B2, SF3B3, SFN, SFPQ, SFTPD, SFXN1, SGCD, SGPL1, SH2D1A, SH3BGRL, SH3BGRL3, SH3KBP1
- SH3RF3, SHCBP1, SHCBP1L, SHLD2, SHMT2, SHOX, SHPRH, SIGLEC5, SIGLEC7, SIT1, SKAP1, SKP1, SLAMF1, SLAMF6, SLAMF7, SLC10A1, SLC12A7, SLC16A1, SLC16A3, SLC19A3, SLC1A4, SLC1A5, SLC22A2, SLC22A23, SLC22A7, SLC25A24, SLC25A3, SLC25A4, SLC25A5, SLC25A6, SLC29A1, SLC2A1, SLC2A14, SLC2A3, SLC30A1, SLC35F6, SLC38A1, SLC38A2, SLC38A5, SLC3A2, SLC44A1, SLC44A2, SLC4A10, SLC4A3, SLC4A7, SLC52A2, SLC5A8, SLC6A3, SLC7A1, SLC7A5
- SLF1, SLK, SMARCA4, SMC1A, SMC3, SMG1, SMOC1, SNAP23, SNAP29, SNAPC4, SNCAIP, SND1, SNED1, SNHG28, SNRNP200, SNRPD1, SNRPD2, SNRPD3, SNRPF, SNTB1, SNTG2, SNU13, SNX9, SOCS4, SOD1, SORCS1, SOS2, SOX11, SPATA13, SPATA18, SPMIP4, SPN, SPRY4, SPRYD3, SPTAN1, SPTBN1, SPTBN2, SRBD1, SRC, SRGAP1, SRGAP2, SRI, SRP14, SRP19, SRP68, SRP72, SRP9, SRPRB, SRRM1, SRSF1
- SRSF10, SRSF2, SRSF3, SRSF4, SRSF6, SRSF7, SSB, SSBP1, SSC5D, SSR1, SSR4, ST13, STAG2, STAT1, STIM2, STIP1, STK10, STK17B, STK24, STK25, STK26, STMN1, STOM, STOML2, STRAP, STRBP, STX11, STX2, STX3, STX4, STXBP2, STXBP3, SUGT1, SULT1E1, SUPT16H, SURF4, SUSD3, SYCP1, SYNCRIP, SYPL1, SYTL3, SYTL5, SZT2, TADA3, TAF2, TAF3, TAGLN2, TALDO1, TAOK3, TAP2
- TARDBP, TARS1, TASOR2, TBC1D10A, TBC1D10C, TBC1D4, TBCA, TBCB, TBCD, TCEAL1, TCEAL2, TCEAL3, TCHH, TCP1, TENM3, TEP1, TES, TET2, TF, TFAP2C, TFRC, TG, TGFBR2, TGFBRAP1, TGM1, TGM2, TGM3, THAP2, THBS1, THTPA, THUMPD2, THYN1, TKT, TKTL2, TLK1, TLL1, TLN1, TLR2, TM7SF3, TMBIM1, TMC6, TMC8, TMED10, TMED5, TMEM104, TMEM106B, TMOD2, TMOD3, TMPO, TMPRSS11F
- TMPRSS13, TMSB4X, TMX1, TNFAIP3, TNFAIP8, TNFRSF18, TNFRSF1B, TNFRSF4, TNFSF10, TNIK, TNIP1, TNNI3, TNPO1, TNPO3, TNRC6A, TNS1, TNXB, TOMM22, TOP1, TOP2A, TOP2B, TOR3A, TP53RK, TPD52, TPD52L2, TPI1, TPM1, TPM2, TPM3, TPM4, TPP1, TPP2, TPT1, TRAF1, TRAF2, TRAIP, TRAK2, TRANK1, TRAP1, TRAPPC8, TRAT1, TRIM10, TRIM25, TRIM41, TRIP11, TRIP13, TRO, TRPM6, TRRAP, TSG101
- TSHR, TSHZ1, TSHZ3, TSN, TSPAN14, TSPAN15, TSPYL5, TST, TTC21A, TTC27, TTC7A, TTLL12, TTLL3, TTLL7, TTN, TTPA, TTYH3, TUBA1A, TUBA1B, TUBA1C, TUBA3C, TUBA3D, TUBA4A, TUBB, TUBB1, TUBB2A, TUBB3, TUBB4A, TUBB4B, TUBB6, TUBE1, TUBGCP3, TUFM, TUFT1, TUT4, TWF2, TXLNB, TXN, TXNDC5, TXNIP, TXNL1, TXNRD1, TYK2, TYMP, TYMS, U2AF1, U2AF2, UACA, UAP1, UBA1
- UBA52, UBAP2L, UBASH3A, UBB, UBC, UBD, UBE2L3, UBE2L6, UBE2M, UBE2N, UBE2O, UBE2V1, UBE4B, UBOX5, UBR4, UBR5, UBR7, UGGT1, UGP2, UGT2B7, UGT8, ULBP1, ULBP2, UMPS, UNC45A, UNC80, UPF1, UPRT, UQCRC1, UQCRC2, UQCRFS1, URAD, URB1, UROD, USP12, USP14, USP43, USP47, USP5, USP51, USP53, USP9X, UTP25, UTRN, VAMP2, VAMP5, VANGL1, VARS1, VASP, VAT1
- VBP1, VCP, VDAC1, VDAC2, VDAC3, VIM, VIRMA, VN1R5, VPS28, VPS35, VPS37B, VPS45, VPS53, VPS8, VSIG8, VTN, WARS1, WAS, WASF2, WASHC2C, WDFY3, WDR1, WDR54, WDR64, WDR77, XG, XPNPEP1, XPO1, XPO5, XPOT, XRCC5, XRCC6, YARS1, YBX1, YDJC, YKT6, YWHAB, YWHAE, YWHAG, YWHAH, YWHAQ, YWHAZ, ZAP70, ZBTB24, ZC3H13, ZC3H4, ZC3HAV1, ZFC3H1, ZFP14, ZFP69B
- ZFPM2, ZG16B, ZMAT4, ZMYM4, ZMYND8, ZNF106, ZNF12, ZNF148, ZNF3, ZNF300, ZNF318, ZNF354B, ZNF407, ZNF425, ZNF443, ZNF445, ZNF483, ZNF516, ZNF530, ZNF610, ZNF638, ZNF648, ZNF652, ZNF668, ZNG1B, ZW10, ZZEF1